Organism: Mus musculus
Source: PhosphoSitePlus kinase-substrate dataset
Notation: residue and position, then seven residues on each side, with modifiable residues in lower case

Substrates (1):
- Prkd1 (protein kinase D1): S403 EDSNRtIsPstsNNI (in vitro, human kinase); S407 RtIsPstsNNIPLMR (in vitro, human kinase); S748 GEksFRRsVVGtPAy in Pkinase (in vitro, human kinase); S203 GVRRRRLsNVsLTGL (in vitro, human kinase); S255 GREKRsNsQSYIGRP (in vitro, human kinase); S206 RRRLsNVsLTGLGtV (in vitro, human kinase)

Kinase: Mapk13 (mitogen-activated protein kinase 13)
